Reaction: PMF (MNXM01) [side 1] + L-erythrulose (MNXM59384) [side 1] = PMF (MNXM01) [side 2] + L-erythrulose (MNXM59384) [side 2]
Mass and charge balanced. Transport between compartments.
Compounds:
- PMF (MNXM01; mnx:PMF), H, charge 1, SMILES [H+]
- L-erythrulose (MNXM59384; chebi:27913), C4H8O4, charge 0, SMILES O=C(CO)[C@@H](O)CO

The same reaction in each source database:
- ModelSEED: H+ [outside] + L-Erythrulose [outside] = H+ [inside] + L-Erythrulose [inside]

Names: TRANS-RXNAVI-26524.ce.brachyexp.ERYTHRULOSE_ERYTHRULOSE

Source identifiers: ModelSEED rxn29639
MetaNetX MNXR178925
